Acetyl-CoA biosynthesis in Endomicrobium trichonymphae

Class: Metabolic intermediate biosynthesis

Sub-pathway: acetyl-CoA from acetate
Step 1 of 2: Acetate kinase, gene ackA (TGRD_319), UniProt B1GZX0, EC 2.7.2.1
  acetate + ATP = acetyl phosphate + ADP [RHEA:11352]
  Cofactors: Mg(2+), Mn(2+)
  Location: Cytoplasm
  Function: Catalyzes the formation of acetyl phosphate from acetate and ATP. Can also catalyze the reverse reaction.
  Evidence for the pathway: by sequence model
